Pathway figure: Schematic model illustrating that miR-10b mediated function in osteogenic and adipogenic differentiation of hADSCs
Paper: MiRNA-10b Reciprocally Stimulates Osteogenesis and Inhibits Adipogenesis Partly through the TGF-β/SMAD2 Signaling Pathway. Hongling Li, et al. Aging Dis. 2018 Dec;9(6):1058-1073. PMC6284771, F8
Automatic matches of the figure's words to Homo sapiens gene names (unchecked): SMAD2, SMAD3, SMAD4, SMAD7, RUNX2

Caption: A schematic model illustrating that miR-10b mediated function in osteogenic and adipogenic differentiation of hADSCs. miR-10b suppresses SMAD2 expression at the post-transcriptional level, resulting in downregulation of the TGF-β signaling pathway, and thereby promoting osteogenic differentiation and decreasing adipogenic differentiation.
